Organism: Brachyspira hyodysenteriae (strain ATCC 49526 / WA1)

Member: Uronate isomerase, gene uxaC (BHWA1_02239), UniProt C0QWA9, EC 5.3.1.12
  D-glucuronate = D-fructuronate [RHEA:13049]
  aldehydo-D-galacturonate = keto-D-tagaturonate [RHEA:27702]
  Evidence for the pathway: by sequence model
Member: Mannonate dehydratase, gene uxuA (BHWA1_02240), UniProt C0QWB0, EC 4.2.1.8
  D-mannonate = 2-dehydro-3-deoxy-D-gluconate + H2O [RHEA:20097]
  Cofactors: Fe(2+), Mn(2+)
  Function: Catalyzes the dehydration of D-mannonate.
  Evidence for the pathway: by sequence model

Pathway: pentose and glucuronate interconversion (carbohydrate metabolism) in Brachyspira hyodysenteriae (strain ATCC 49526 / WA1).
